(S)-reticuline biosynthesis I

13 reactions in ModelSEED biochemistry, ordered through shared intermediates.

1. 1,2-Benzenediol:oxygen oxidoreductase (rxn00024): O2 + 2 L-Tyrosine => 2 L-Dopa. EC 1.10.3.1
2. 3,4-Dihydroxy-L-phenylalanine carboxy-lyase (rxn01499): H+ + L-Dopa => CO2 + Dopamine. EC 4.1.1.25, 4.1.1.28
3. (S)-norcoclaurine synthase (rxn27097): Dopamine + 4-Hydroxyphenylacetaldehyde => H2O + Norcoclaurine. EC 4.2.1.78
4. S-Adenosyl-L-methionine:(RS)-norcoclaurine 6-O-methyltransferase (rxn03500): S-Adenosyl-L-methionine + Norcoclaurine <=> S-Adenosyl-homocysteine + H+ + Coclaurine. EC 2.1.1.128
5. (S)-coclaurine-N-methyltransferase (rxn17413): S-Adenosyl-L-methionine + Coclaurine <=> S-Adenosyl-homocysteine + H+ + (S)-N-Methylcoclaurine. EC 2.1.1.140
6. N-methylcoclaurine 3'-hydroxylase (rxn03997): NADPH + O2 + H+ + (S)-N-Methylcoclaurine => H2O + NADP + (S)-3'-Hydroxy-N-methylcoclaurine. EC 1.14.13.71
7. S-Adenosyl-L-methionine:3'-hydroxy-N-methyl-(S)-coclaurine 4'-O-methyltransferase (rxn02711): S-Adenosyl-L-methionine + (S)-3'-Hydroxy-N-methylcoclaurine <=> S-Adenosyl-homocysteine + H+ + (+)-Reticuline. EC 2.1.1.116
8. L-tyrosine:2-oxoglutarate aminotransferase (rxn00527): 2-Oxoglutarate + L-Tyrosine <=> L-Glutamate + p-hydroxyphenylpyruvate. EC 2.6.1.1, 2.6.1.5, 2.6.1.57, 2.6.1.9; dG'0 0.1 +/- 0.0 kcal/mol (openTECR)
9. 4-hydroxyphenylpyruvate carboxy-lyase (rxn02396): H+ + p-hydroxyphenylpyruvate => CO2 + 4-Hydroxyphenylacetaldehyde. EC 4.1.1.80
10. L-tyrosine carboxy-lyase (tyramine-forming) (rxn00529): H+ + L-Tyrosine => CO2 + Tyramine. EC 4.1.1.25, 4.1.1.28
11. RXN-9978.c (rxn25956): Tyramine => Dopamine
12. L-tyrosine monooxygenase (rxn24119): O2 + L-Tyrosine => L-Dopa
13. unnamed reaction (rxn46086): O2 + (S)-N-Methylcoclaurine + Reduced flavin <=> H2O + H+ + (S)-3'-Hydroxy-N-methylcoclaurine + Flavin. EC 1.14.14.102

Classes: (S)-reticuline biosynthesis; Isoquinoline and Benzylisoquinoline Alkaloid Biosynthesis; Alkaloid Biosynthesis; Nitrogen-Containing Secondary Compound Biosynthesis; Secondary Metabolite Biosynthesis

Contains: 4-hydroxyphenylpyruvate biosynthesis